Causal activity model. Organism: Homo sapiens.

1. ferroxidase activity, enabled by HEPH [PMID 22961397]
   iron(2+) (located in extracellular region) => iron(3+) (located in extracellular region) [PMID 22961397]
   occurs in: basolateral plasma membrane (part of intestinal epithelium) [PMID 17486601]
   part of: multicellular organismal-level iron ion homeostasis [GO_REF:0000024]
2. iron chaperone activity, enabled by TF [PMID 18353247]
   input: iron(3+) (located in extracellular region) [PMID 22327295]
   occurs in: extracellular region [PMID 37277838]
   part of: multicellular organismal-level iron ion homeostasis [PMID 11113131]
   indirectly negatively regulates (-) step 5 (SLC40A1 ferrous iron transmembrane transporter activity) [PMID 37277838]
   provides input for step 3 (TFRC transferrin receptor activity) [PMID 18353247]
3. transferrin receptor activity, enabled by TFRC [PMID 26642240]
   occurs in: plasma membrane [PMID 26642240]
   output: iron(3+) (located in intracellular organelle lumen) [PMID 18353247, PMID 26642240]; TF [PMID 26642240]
   part of: multicellular organismal-level iron ion homeostasis [PMID 26642240]
4. hormone activity, enabled by HAMP [PMID 29237594]
   occurs in: extracellular region [PMID 37277838]
   part of: multicellular organismal-level iron ion homeostasis [PMID 12469120]
   indirectly negatively regulates (-) step 5 (SLC40A1 ferrous iron transmembrane transporter activity) [PMID 37277838]
5. ferrous iron transmembrane transporter activity, enabled by SLC40A1 [PMID 15692071]
   iron(2+) (located in basolateral cytoplasm) => iron(2+) (located in extracellular region) [PMID 15692071]
   occurs in: basolateral plasma membrane (part of intestinal epithelium) [PMID 10882071]
   part of: iron ion export across plasma membrane (part of multicellular organismal-level iron ion homeostasis) [GO_REF:0000024]

Gene products: HAMP, HEPH, SLC40A1, TF, TFRC

Model: Ferroportin/Hephaestin/Transferrin complex in iron absorption (Human)